Pathway figure: Mechanisms of tumor responsiveness to statins
Paper: Tumor responsiveness to statins requires overexpression of the ARF6 pathway. Hisataka Sabe, et al. Mol Cell Oncol. 2016 Jul;3(4):e1185564. PMC4972113, F1
Candidate Homo sapiens genes, from OCR of the figure and alias matching: MVP, ARF6, EPB41L5, HMGCR

Caption: Mechanisms of tumor responsiveness to statins. Overexpression of the ARF6-AMAP1-EPB41L5 pathway critically promotes invasion, metastasis, and drug resistance of cancers. ARF6 requires RAB11b to be activated at the plasma membrane by receptor tyrosine kinases (indicated as Receptors), whereas the mevalonate pathway is essential to RAB11b function by mediating its geranylgeranylation by geranylgeranyl transferase-II. Mutant p53 proteins, which are known to activate the mevalonate pathway, hence become driving forces to promote ARF6-based malignancies. Possible involvement of estrogen stimulation in ARF6 activation needs further experimental scrutiny. Proposed surrogate markers predictive of statin responders by their combinations are indicated (*; combinations are indicated by the same colors). Abbreviations: AMAP1, A Multi-domain ARF GAP Protein 1; EPB41L5, Erythrocyte Membrane Protein Band 4.1 Like 5; GGT-II, geranylgeranyl transferase-II; HMGCR, HMG-CoA reductase; MVP, mevalonate pathway.
